# hsa-miR-3915

Organism: Homo sapiens
Source: miRTarBase
Content: experimentally tested microRNA to target interactions; genes are those of the organism named

Weak evidence from HITS-CLIP, PMID 19536157 (5):
- ALDH1A3 (aldehyde dehydrogenase 1 family member A3)
- DFFB (DNA fragmentation factor subunit beta)
- FAM229B (family with sequence similarity 229 member B)
- TFDP2 (transcription factor Dp-2)
- TNS1 (tensin 1)

Weak evidence from HITS-CLIP, PMID 23313552 (2):
- MIER3 (MIER family member 3)
- SFT2D3 (SFT2 domain containing 3)

Weak evidence from HITS-CLIP, PMID 23824327 (6):
- CACNA1B (calcium voltage-gated channel subunit alpha1 B)
- NMNAT2 (nicotinamide nucleotide adenylyltransferase 2)
- CLDN1 (claudin 1)
- ANKS6 (ankyrin repeat and sterile alpha motif domain containing 6)
- FMNL3 (formin like 3)
- HMGCS1 (3-hydroxy-3-methylglutaryl-CoA synthase 1)

Weak evidence from HITS-CLIP, PMID 27418678 (4):
- ADAM12 (ADAM metallopeptidase domain 12)
- H4C3 (H4 clustered histone 3)
- PLSCR1 (phospholipid scramblase 1)
- TRMT10C (tRNA methyltransferase 10C, mitochondrial RNase P subunit)

Weak evidence from PAR-CLIP, PMID 20371350 (4):
- IFRD2 (interferon related developmental regulator 2)
- CRTAP (cartilage associated protein)
- LMNB1 (lamin B1)
- IGFBP5 (insulin like growth factor binding protein 5)

Weak evidence from PAR-CLIP, PMID 21572407 (6):
- YWHAZ (tyrosine 3-monooxygenase/tryptophan 5-monooxygenase activation protein zeta)
- KMT2D (lysine methyltransferase 2D)
- PIP5K1A (phosphatidylinositol-4-phosphate 5-kinase type 1 alpha)
- ZNF146 (zinc finger protein 146)
- RAB39B (RAB39B, member RAS oncogene family)
- GTPBP2 (GTP binding protein 2)

Weak evidence from PAR-CLIP, PMID 22012620 (5):
H1-0, NUP37, EDA2R, TRIM71, DNAJC10

Weak evidence from PAR-CLIP, PMID 22100165 (26):
- AIRIM (AFG2 interacting ribosome maturation factor)
- APBB2 (amyloid beta precursor protein binding family B member 2)
- ASTN1 (astrotactin 1)
- CAMK2N1 (calcium/calmodulin dependent protein kinase II inhibitor 1)
- CLIC4 (CLIC family member 4)
- CSKMT (citrate synthase lysine methyltransferase)
- ELP2 (elongator acetyltransferase complex subunit 2)
- EMX1 (empty spiracles homeobox 1)
- FEM1C (fem-1 homolog C)
- IHH (Indian hedgehog signaling molecule)
- KDM6A (lysine demethylase 6A)
- KLHL11 (kelch like family member 11)
- MMP15 (matrix metallopeptidase 15)
- PDE3A (phosphodiesterase 3A)
- PGRMC2 (progesterone receptor membrane component 2)
- RASD2 (RASD family member 2)
- RRP8 (ribosomal RNA processing 8)
- SH3TC2 (SH3 domain and tetratricopeptide repeats 2)
- SLCO4C1 (solute carrier organic anion transporter family member 4C1)
- SYNCRIP (synaptotagmin binding cytoplasmic RNA interacting protein)
- TCEANC (transcription elongation factor A N-terminal and central domain containing)
- TMEM50A (transmembrane protein 50A)
- UBL3 (ubiquitin like 3)
- VNN1 (vanin 1)
- ZBTB4 (zinc finger and BTB domain containing 4)
- ZMAT3 (zinc finger matrin-type 3)

Weak evidence from PAR-CLIP, PMID 22291592 (1):
- SLC23A1 (solute carrier family 23 member 1)

Weak evidence from PAR-CLIP, PMID 23446348 (3):
- ZNF117 (zinc finger protein 117)
- HSP90B1 (heat shock protein 90 beta family member 1)
- KLHL15 (kelch like family member 15)

Weak evidence from PAR-CLIP, PMID 23592263 (49):
- BAZ2A (bromodomain adjacent to zinc finger domain 2A)
- OXR1 (oxidation resistance 1)
- PERP (p53 apoptosis effector related to PMP22)
- ACSF2 (acyl-CoA synthetase family member 2)
- GPR156 (G protein-coupled receptor 156)
- ZFYVE27 (zinc finger FYVE-type containing 27)
- KIF3A (kinesin family member 3A)
- PEDS1-UBE2V1 (PEDS1-UBE2V1 readthrough)
- HLA-DOA (major histocompatibility complex, class II, DO alpha)
- GRB2 (growth factor receptor bound protein 2)
- CES2 (carboxylesterase 2)
- ZNF507 (zinc finger protein 507)
- TBC1D2B (TBC1 domain family member 2B)
- PSD4 (pleckstrin and Sec7 domain containing 4)
- NECAB3 (N-terminal EF-hand calcium binding protein 3)
- TSPAN1 (tetraspanin 1)
- GATAD2B (GATA zinc finger domain containing 2B)
- SACK1H (scaffolding CK1 anchoring protein H)
- FLCN (folliculin)
- TOR1B (torsin family 1 member B)
- POU2F1 (POU class 2 homeobox 1)
- XPOT (exportin for tRNA)
- ZNF317 (zinc finger protein 317)
- RPL13A (ribosomal protein L13a)
- MCFD2 (multiple coagulation factor deficiency 2, ER cargo receptor complex subunit)
- HAPSTR1 (HUWE1 associated protein modifying stress responses)
- TIMM22 (translocase of inner mitochondrial membrane 22)
- PALM2AKAP2 (PALM2 and AKAP2 fusion)
- FOXL2 (forkhead box L2)
- UBE2V1 (ubiquitin conjugating enzyme E2 V1)
- ZNF99 (zinc finger protein 99)
- DDX3X (DEAD-box helicase 3 X-linked)
- CDK6 (cyclin dependent kinase 6)
- GRIN2A (glutamate ionotropic receptor NMDA type subunit 2A)
- SAMD4B (sterile alpha motif domain containing 4B)
- SESN2 (sestrin 2)
- AGTRAP (angiotensin II receptor associated protein)
- SYT7 (synaptotagmin 7)
- PEDS1 (plasmanylethanolamine desaturase 1)
- GBA2 (glucosylceramidase beta 2)
- KREMEN1 (kringle containing transmembrane protein 1)
- NDUFS1 (NADH:ubiquinone oxidoreductase core subunit S1)
- TXLNA (taxilin alpha)
- PPM1H (protein phosphatase, Mg2+/Mn2+ dependent 1H)
- HLA-DRA (major histocompatibility complex, class II, DR alpha)
- ZNF3 (zinc finger protein 3)
- DYNLL2 (dynein light chain LC8-type 2)
- VMA21 (vacuolar ATPase assembly factor VMA21)
- ZNF426 (zinc finger protein 426)

Weak evidence from PAR-CLIP, PMID 24398324 (3):
ZCCHC3, CDC50B, NBPF11

Weak evidence from PAR-CLIP, PMID 26701625 (14):
- ALDH4A1 (aldehyde dehydrogenase 4 family member A1)
- CCDC9B (coiled-coil domain containing 9B)
- ELF3 (E74 like ETS transcription factor 3)
- ELFN2 (extracellular leucine rich repeat and fibronectin type III domain containing 2)
- ESYT1 (extended synaptotagmin 1)
- FKBP4 (FKBP prolyl isomerase 4)
- PPP1R9B (protein phosphatase 1 regulatory subunit 9B)
- PTK7 (protein tyrosine kinase 7 (inactive))
- PXN (paxillin)
- RRAS (RAS related)
- SLC25A22 (solute carrier family 25 member 22)
- SRF (serum response factor)
- ZC3H4 (zinc finger CCCH-type containing 4)
- ZNF609 (zinc finger protein 609)

Weak evidence from PAR-CLIP, PMID 27292025 (2):
STC2, GAPVD1
